ANKRD66 (Homo sapiens): relations recorded in Comparative Toxicogenomics Database

ANKRD66 is affected by 4,4'-sulfonyldiphenol [PMID 31601247]; aflatoxin B1 [PMID 30157460]; benzo[a]pyrene [PMID 27901495, 30157460]; fulvestrant [PMID 31601247].